Transcription factor: FGF2 (fibroblast growth factor 2)
Species: Homo sapiens
Database: CollecTRI
Content: signed transcription factor to target gene interactions collected from curated and text-mined resources

Activated targets (5):
- TGFB1 (transforming growth factor beta 1): SIGNOR; PMID 15780951
- MMP13 (matrix metallopeptidase 13): SIGNOR; PMID 15564063
- ANKH (ANKH inorganic pyrophosphate transport regulator): SIGNOR; PMID 19049325
- ENPP1 (ectonucleotide pyrophosphatase/phosphodiesterase 1): SIGNOR; PMID 19049325
- BMP2 (bone morphogenetic protein 2): SIGNOR; PMID 15780951

Repressed targets (5):
- ALPL (alkaline phosphatase, biomineralization associated): SIGNOR; PMID 19049325
- FGFR1 (fibroblast growth factor receptor 1): GOA; PMID 24463821
- GPC1 (glypican 1): GOA; PMID 24463821
- HBA2 (hemoglobin subunit alpha 2): SIGNOR; PMID 8142649
- HBB (hemoglobin subunit beta): SIGNOR; PMID 8142649
